MNXR154925: Holocarboxylase synthestase (biotin protein ligase)

Reaction: Apo-carboxylase + biotinyl-5'-AMP = AMP + Holo-[carboxylase]
Not balanced or not checked.
Compounds:
- Apo-carboxylase (MNXM1092508; biggM:accp)
- biotinyl-5'-AMP (MNXM1104306; chebi:62414), C20H27N7O9PS, charge -1, SMILES NC1=NC=NC2=C1N=CN2[C@@H]1O[C@H](COP(=O)([O-])OC(=O)CCCC[C@@H]2SC[C@@H]3NC(=O)N[C@@H]32)[C@@H](O)[C@H]1O
- AMP (MNXM728294; chebi:456215), C10H12N5O7P, charge -2, SMILES NC1=NC=NC2=C1N=CN2[C@@H]1O[C@H](COP(=O)([O-])[O-])[C@@H](O)[C@H]1O
- Holo-[carboxylase] (MNXM96075; keggC:C06250), C17H27N5O4S*2, charge 0, SMILES [*]NC(=O)[C@H](CCCCNC(=O)CCCC[C@@H]1SCC2NC(=O)NC21)NC([*])=O

The same reaction in each source database:
- BiGG BTNPL2 (Holocarboxylase synthestase (biotin protein ligase)): AMP C10H12N5O7P + H+ + Holo-[carboxylase] = Biotinyl 5  AMP C20H27N7O9PS + Apo-carboxylase
- BiGG BTNPL_m (Holocarboxylase synthestase (biotin protein ligase)): AMP C10H12N5O7P + H+ + Holo-[carboxylase] = Biotinyl 5  AMP C20H27N7O9PS + Apo-carboxylase
